MNXR132495: kynurenine--oxoglutarate transaminase

Reaction: Unknown (MNXM1104963) + 4-(2-aminophenyl)-2,4-dioxobutanoate (MNXM466) = indole-3-pyruvate (MNXM315) + L-kynurenine (MNXM733142)
Not balanced or not checked.
EC numbers: 2.6.1.7 (kynurenine--oxoglutarate transaminase)

The same reaction in each source database:
- SABIO-RK 13957: L-Kynurenine + Indolepyruvate = Unknown + 4-(2-Aminophenyl)-2,4-dioxobutanoate
